β-cubebene biosynthesis (MetaCyc pathway)

1 reaction in ModelSEED biochemistry, ordered through shared intermediates.

1. Farnesyldiphosphate <=> PPi + beta-Cubebene
  beta-cubebene synthase, rxn25031; EC 4.2.3.-, 4.2.3.128

Classes: Sesquiterpenoid Biosynthesis; Terpenoid Biosynthesis; Secondary Metabolite Biosynthesis